Cathinone (cpd05216) in ModelSEED biochemistry

formula C9H12NO, charge 1, mass 150.0; SMILES C[C@H]([NH3+])C(=O)c1ccccc1; InChIKey PUAQLLVFLMYYJJ-ZETCQYMHSA-O

Synonyms: (S)-(-)-2-amino-1-phenylpropan-1-one; (S)-cathinone; D-Cathinone

KEGG C08301; MetaCyc CPD-9950

Formed in:
- Cathine => 2 H+ + Cathinone (rxn12109)
- Norephedrine => 2 H+ + Cathinone (rxn12111)
- (-)-Norephedrine => 2 H+ + Cathinone (rxn39902)
- (-)-Norephedrine + Acceptor <=> Cathinone + Donor-H2 (rxn47966)
- NAD + Cathine <=> NADH + H+ + Cathinone (rxn57325)
- L-Glutamate + Pyruvophenone <=> 2-Oxoglutarate + Cathinone (rxn59506)
- NAD + (-)-Norephedrine <=> NADH + H+ + Cathinone (rxn60269)
Consumed in:
- Cathinone => L-Phenylalanine (rxn12108)
- Cathinone => Pyruvophenone (rxn15956, EC 2.6.1.-)
- Cathinone + Donor-H2 <=> Cathine + Acceptor (rxn25506)
- S-Adenosyl-L-methionine + Cathinone <=> S-Adenosyl-homocysteine + H+ + (S)-2-methylamino-1-phenylpropan-1-one (rxn59567)